Organism: Pyrobaculum aerophilum (strain ATCC 51768 / DSM 7523 / JCM 9630 / CIP 104966 / NBRC 100827 / IM2)

Sub-pathway: L-isoleucine from 2-oxobutanoate
Step 2 of 4: Ketol-acid reductoisomerase (NADP(+)), gene ilvC (PAE3298), UniProt Q8ZTE1, EC 1.1.1.86
  (2R)-2,3-dihydroxy-3-methylbutanoate + NADP(+) = (2S)-2-acetolactate + NADPH + H(+) [RHEA:22068]
  (2R,3R)-2,3-dihydroxy-3-methylpentanoate + NADP(+) = (S)-2-ethyl-2-hydroxy-3-oxobutanoate + NADPH + H(+) [RHEA:13493]
  Cofactors: Mg(2+)
  Evidence for the pathway: by sequence model
Step 3 of 4: Dihydroxy-acid dehydratase, gene ilvD (PAE0615), UniProt Q8ZYU6, EC 4.2.1.9
  (2R)-2,3-dihydroxy-3-methylbutanoate => 3-methyl-2-oxobutanoate + H2O [RHEA:24809]
  (2R,3R)-2,3-dihydroxy-3-methylpentanoate => (S)-3-methyl-2-oxopentanoate + H2O [RHEA:27694]
  Cofactors: [2Fe-2S] cluster, Mg(2+)
  Function: Functions in the biosynthesis of branched-chain amino acids. Catalyzes the dehydration of (2R,3R)-2,3-dihydroxy-3-methylpentanoate (2,3-dihydroxy-3-methylvalerate) into 2-oxo-3-methylpentanoate (2-oxo-3-methylvalerate) and of (2R)-2,3-dihydroxy-3-methylbutanoate (2,3-dihydroxyisovalerate) into 2-oxo-3-methylbutanoate (2-oxoisovalerate), the penultimate precursor to L-isoleucine and L-valine, respectively.
  Evidence for the pathway: by sequence model

Pathway: L-isoleucine biosynthesis (amino-acid biosynthesis) in Pyrobaculum aerophilum (strain ATCC 51768 / DSM 7523 / JCM 9630 / CIP 104966 / NBRC 100827 / IM2).
